Caption: Schematic of the one-carbon metabolic pathway. Reaction networks of the standard (A) and rewired (B) one-carbon metabolic pathways are shown. The standard pathway includes dihydrofolate reductase (FolA), serine hydroxymethyltransferase (GlyA), 5,10-methylenetetrahydrofolate dehydrogenase/cyclohydrolasse (FolD), 5,10-methylenetetrahydrofolate reductase (MetF), thymidylate synthase (ThyA), cobalamin-independent homocysteine transmethylase (MetE), cobalamin-dependent methionine synthase (MetH), and the glycine cleavage system (GCS). In the rewired pathway, FolD was replaced with formyl tetrahydrofolate synthetase (Fhs).
Paper: One-Carbon Metabolic Pathway Rewiring in Escherichia coli Reveals an Evolutionary Advantage of 10-Formyltetrahydrofolate Synthetase (Fhs) in Survival under Hypoxia. Shivjee Sah, et al. J Bacteriol. 2015 Feb;197(4):717-726. PMC4334196, F1
Pathway figure: Schematic of the one-carbon metabolic pathway
